Pathway figure: Proposed transformation pathways for capecitabine via radical mechanism catalyzed by Ru/m-ZrO2
Paper: Phase-Tuning of Ru
Nanostructures in Ru/ZrO2 Catalysts for Controlling Radical
and Nonradical Pathways of Peroxymonosulfate-Based
Oxidation and Defluorination of a Fluorinated Anticancer Drug. Jaehyeong Park, et al. ACS Appl Mater Interfaces. 2026 Feb 27;18(11). PMC13022813, F8

Caption: Proposed transformation pathways for capecitabine via radical mechanism catalyzed by Ru/m-ZrO2. The TPs in the yellow and blue boxes represent fluorinated and defluorinated TPs, respectively. All TPs are categorized based on the number of C and F atoms
